NSC-87877
Homo sapiens, Comparative Toxicogenomics Database, MeSH C512715

NSC-87877 results in increased phosphorylation of protein:
- MAPK1, MAPK3 (PMID 25316819)
- PXN (PMID 27572461)
- STAT3 (PMID 35024182)

NSC-87877 results in decreased activity of protein:
- PTPN11 (PMID 21887223)

Interactions in context:
- NSC-87877 inhibits the reaction [[HLA-G protein results in increased phosphorylation of and results in increased activity of PTPN11 protein] which results in decreased phosphorylation of and results in decreased activity of MTOR protein] (PMID 21887223)
- NSC-87877 inhibits the reaction [PTPN11 protein results in increased activity of HLA-G protein] (PMID 21887223)
- [tubocapsenolide A co-treated with NSC-87877] results in decreased activity of PTPN11 protein (PMID 35024182)
- tubocapsenolide A inhibits the reaction [NSC-87877 results in decreased activity of PTPN11 protein] (PMID 35024182)
- NSC-87877 inhibits the reaction [tubocapsenolide A results in decreased phosphorylation of STAT3 protein] (PMID 35024182)

Effects on cell and tissue processes:
- NSC-87877 inhibits the reaction [darinaparsin results in increased cell death], in T-Lymphocytes, Cell Line, Tumor (PMID 25316819)
- NSC-87877 inhibits the reaction [tubocapsenolide A results in decreased cellular metabolic process], in Bone and Bones, Cell Line, Tumor (PMID 35024182)
